5-phospho-alpha-D-ribose 1-diphosphate biosynthesis in Helicobacter hepaticus (strain ATCC 51449 / 3B1)

Class: Metabolic intermediate biosynthesis

Sub-pathway: 5-phospho-alpha-D-ribose 1-diphosphate from D-ribose 5-phosphate (route I)
Step 1 of 1: Ribose-phosphate pyrophosphokinase, gene prs (HH_1536), UniProt Q7VFY9, EC 2.7.6.1
  D-ribose 5-phosphate + ATP = 5-phospho-alpha-D-ribose 1-diphosphate + AMP + H(+) [RHEA:15609]
  Cofactors: Mg(2+)
  Location: Cytoplasm
  Evidence for the pathway: by sequence model
